Organisms with evidence: Thermococcus kodakarensis, Escherichia coli str. K-12 substr. MG1655, Homo sapiens, Arabidopsis thaliana, Trypanosoma brucei brucei, Saccharomyces cerevisiae, Glycine max, Methanocaldococcus jannaschii, Saccharomyces cerevisiae S288C, Sinorhizobium meliloti 1021
Source: MetaCyc
The source copy stores no step order; order and directions below are inferred from shared metabolites.

Reactions in order:
1. guanosine + phosphate <=> guanine + α-D-ribose-1-phosphate (EC 2.4.2.15, 2.4.2.1)
   enzyme: guanosine phosphorylase [Thermococcus kodakarensis], encoded by TK1482
   enzyme: guanosine phosphorylase [Escherichia coli], encoded by ppnP (b0391), xapA (b2407), deoD (b4384); located in cytosol
   enzyme: guanosine phosphorylase [Homo sapiens], encoded by PNP (P00491)
2. adenine + α-D-ribose-1-phosphate <=> adenosine + phosphate (EC 2.4.2.1)
   enzyme: adenosine phosphorylase [Escherichia coli], encoded by deoD (b4384), ppnP (b0391); located in cytosol
   enzyme: adenosine phosphorylase [Thermococcus kodakarensis], encoded by pnp (TK1895)
   follows step 4
3. adenosine + H2O + H+ => inosine + ammonium (EC 3.5.4.4)
   enzyme: adenosine deaminase [Escherichia coli], encoded by add (b1623); inhibited by p-chloromercuribenzoate, coformycin; located in cytosol
   enzyme: adenosine deaminase, gene not recorded
   enzyme: adenosine deaminase [Homo sapiens], encoded by ADA (P00813); inhibited by EHNA, 2'-deoxycoformycin
4. inosine + phosphate <=> hypoxanthine + α-D-ribose-1-phosphate (EC 2.4.2.1)
   enzyme: inosine phosphorylase [Escherichia coli], encoded by ppnP (b0391), xapA (b2407); located in cytosol
   enzyme: inosine phosphorylase [Escherichia coli], encoded by deoD (b4384); inhibited by formycin B (competitive), N(6)-methylformycin A (competitive), formycin A (competitive); located in cytosol
   enzyme: inosine phosphorylase [Homo sapiens], encoded by PNP (P00491)
5. hypoxanthine + 5-phospho-α-D-ribose 1-diphosphate => IMP + diphosphate (EC 2.4.2.8)
   enzyme: hypoxanthine phosphoribosyltransferase [Arabidopsis thaliana], encoded by HGPT (Q8L8L7)
   enzyme: hypoxanthine phosphoribosyltransferase [Homo sapiens], encoded by HPRT1 (P00492); cofactors: Mg2+
   enzyme: hypoxanthine phosphoribosyltransferase [Escherichia coli], encoded by hpt (b0125); cofactors: Mg2+; inhibited by GMP, ppGpp, Ca2+, IMP (competitive), Ba2+, Zn2+; located in cytosol
   enzyme: hypoxanthine phosphoribosyltransferase [Trypanosoma brucei], encoded by HGPRT (Q07010)
   enzyme: hypoxanthine phosphoribosyltransferase [Saccharomyces cerevisiae], encoded by HPT1 (YDR399W); cofactors: Mg2+
   enzyme: hypoxanthine phosphoribosyltransferase, gene not recorded (protein adenine-guanine phosphoribosyltransferase)
   enzyme: hypoxanthine phosphoribosyltransferase [Escherichia coli], encoded by gpt (b0238); cofactors: Mg2+; located in inner membrane (sensu Gram-negative Bacteria), cytosol
6. IMP + H2O + NAD+ <=> XMP + NADH + H+ (EC 1.1.1.205)
   enzyme: inosine-5'-monophosphate dehydrogenase [Homo sapiens], encoded by IMPDH1 (P20839); inhibited by mizoribine 5'-monophosphate (competitive)
   enzyme: inosine-5'-monophosphate dehydrogenase, gene not recorded
   enzyme: inosine 5'-monophosphate dehydrogenase [Escherichia coli], encoded by guaB (b2508); activated by K+, Cs+, ammonium, Rb+; inhibited by ATP, GMP (competitive), ribavirin-5'-monophosphate, ppGpp (competitive), 3-deaza-GMP, XMP (competitive); located in cytosol
   enzyme: IMP dehydrogenase, gene not recorded (protein IMP dehydrogenase monomer)
   enzyme: inosine-5'-monophosphate dehydrogenase [Homo sapiens], encoded by IMPDH2 (P12268)
   enzyme: inosine 5'-monophosphate dehydrogenase [Glycine max], encoded by IMPDH
7. XMP + H2O + L-glutamine + ATP => 2 H+ + L-glutamate + GMP + diphosphate + AMP (EC 6.3.5.2)
   enzyme: GMP synthase [Saccharomyces cerevisiae], encoded by GUA1 (YMR217W)
   enzyme: xanthosine-5'-phosphate:L-glutamine amido-ligase (AMP-forming) [Escherichia coli], encoded by guaA (b2507); cofactors: Mg2+; inhibited by 5,5'-dithio-bis-2-nitrobenzoate, 6-diazo-5-oxo-L-norleucine (irreversible), tris, 3-bromopyruvate, psicofuranine (irreversible), N2-hydroxyguanosine 5'-monophosphate (competitive), diphosphate (competitive), acivicin, p-chloromercuribenzoate; located in cytosol
8. guanine + 5-phospho-α-D-ribose 1-diphosphate => GMP + diphosphate (EC 2.4.2.8)
   enzyme: guanine phosphoribosyltransferase [Homo sapiens], encoded by HPRT1 (P00492); cofactors: Mg2+
   enzyme: guanine phosphoribosyltransferase [Arabidopsis thaliana], encoded by HGPT (Q8L8L7)
   enzyme: guanine phosphoribosyltransferase [Escherichia coli], encoded by gpt (b0238); cofactors: Mg2+; inhibited by GMP (competitive), ppGpp (competitive), thioguanine; located in inner membrane (sensu Gram-negative Bacteria), cytosol
   enzyme: guanine phosphoribosyltransferase, gene not recorded
   enzyme: guanine phosphoribosyltransferase [Escherichia coli], encoded by hpt (b0125); cofactors: Mg2+; located in cytosol
   enzyme: guanine phosphoribosyltransferase [Saccharomyces cerevisiae], encoded by HPT1 (YDR399W); cofactors: Mg2+
   enzyme: guanine phosphoribosyltransferase [Trypanosoma brucei], encoded by HGPRT (Q07010)
   follows step 1
9. ATP + GMP <=> ADP + GDP (EC 2.7.4.8)
   enzyme: guanylate kinase [Escherichia coli], encoded by gmk (b3648); cofactors: Mg2+; activated by ammonium, K+; inhibited by AMP, dGTP (competitive), IMP, dXMP, guanosine (competitive), GDP (competitive), GTP (competitive); located in cytosol
   enzyme: GMP kinase [Saccharomyces cerevisiae], encoded by GUK1 (YDR454C); cofactors: Mg2+
   enzyme: GMP kinase [Homo sapiens], encoded by GUK1 (Q16774); located in cytosol
   enzyme: GMP kinase [Arabidopsis thaliana], encoded by AGK1 (At2g41880)
   follows step 7
10. L-aspartate + IMP + GTP => adenylo-succinate + phosphate + GDP + 2 H+ (EC 6.3.4.4)
   enzyme: adenylosuccinate synthase [Arabidopsis thaliana], encoded by PURA (At3g57610)
   enzyme: adenylosuccinate synthetase [Escherichia coli], encoded by purA (b4177); cofactors: Mg2+; inhibited by ppGp (competitive), Zn2+, ppGpp (competitive); located in cytosol
   enzyme: adenylosuccinate synthetase [Saccharomyces cerevisiae], encoded by ade12 (YNL220W); cofactors: Mg2+; inhibited by ATP, ADP, GMP (competitive), hydroxylamine (competitive), GDP (competitive), Mn2+, chloride, Zn2+, AMP
   follows step 5
11. adenylo-succinate => AMP + fumarate (EC 4.3.2.2)
   enzyme: adenylosuccinate lyase [Methanocaldococcus jannaschii], encoded by MJ0929
   enzyme: adenylosuccinate lyase [Saccharomyces cerevisiae], encoded by ade13 (YLR359W)
   enzyme: adenylosuccinate lyase [Homo sapiens], encoded by ADSL (P30566)
   enzyme: adenylosuccinate lyase [Escherichia coli], encoded by purB (b1131); located in cytosol
12. adenosine + ATP => H+ + AMP + ADP (EC 2.7.1.20)
   enzyme: adenosine kinase [Arabidopsis thaliana], encoded by ADK1 (At3g09820); located in cytosol
   enzyme: adenosine kinase [Homo sapiens], encoded by ADK (P55263); cofactors: Mg2+
   enzyme: adenosine kinase [Arabidopsis thaliana], encoded by ADK2 (At5g03300); inhibited by adenosine; located in cytosol
   follows step 2
13. ADP + a reduced thioredoxin => dADP + an oxidized thioredoxin + H2O (EC 1.17.4.1)
   enzyme: ADP reductase [Homo sapiens], encoded by RRM1 (P23921) + RRM2 (P31350); cofactors: binuclear non-heme iron cluster; located in cytosol
   enzyme: ADP reductase [Saccharomyces cerevisiae], encoded by RNR2 (YJL026W) + RNR4 (YGR180C) + RNR1 (YER070W), RNR3 (YIL066C)
   enzyme: ADP reductase [Escherichia coli], encoded by nrdA (b2234) + nrdB (b2235); located in cytosol
   enzyme: ADP reductase [Arabidopsis thaliana], encoded by RNR1 (At2g21790) + RNR2A (At3g23580); cofactors: binuclear non-heme iron cluster
14. ATP + dADP => ADP + dATP (EC 2.7.4.6)
   enzyme: dADP kinase [Escherichia coli], encoded by ndk (b2518); located in cytosol
   enzyme: dADP kinase [Arabidopsis thaliana], encoded by NDPK1 (At4g09320)
   enzyme: dADP kinase [Saccharomyces cerevisiae], encoded by YNK1 (YKL067W)
   enzyme: dADP kinase [Homo sapiens], encoded by NME1 (P15531) + NME2 (P22392)
15. ATP + GDP => ADP + GTP (EC 2.7.4.6)
   enzyme: GDP kinase [Saccharomyces cerevisiae], encoded by YNK1 (YKL067W)
   enzyme: GDP kinase [Escherichia coli], encoded by ndk (b2518), adk (b0474); located in cytosol
   enzyme: GDP kinase [Homo sapiens], encoded by NME1 (P15531) + NME2 (P22392)
   enzyme: GDP kinase [Arabidopsis thaliana], encoded by NDPK1 (At4g09320)
16. ATP + AMP <=> 2 ADP (EC 2.7.4.3)
   enzyme: AMP kinase [Homo sapiens], encoded by AK5 (Q9Y6K8); located in cytosol
   enzyme: AMP kinase, gene not recorded (protein adenylate kinase)
   enzyme: adenylate kinase [Escherichia coli], encoded by adk (b0474); cofactors: Mg2+; activated by Mg2+; inhibited by 3'-O-(4-benzoyl)-benzoic-adenosine 5'-triphosphate (competitive), P1,P5-bis(5'-adenosyl) pentaphosphate, PTSH-PHOSPHORYLATED (allosteric); located in cytosol
   enzyme: AMP kinase [Saccharomyces cerevisiae], encoded by ADK1 (YDR226W); cofactors: Mg2+; located in cytosol
   enzyme: adenylate kinase [Arabidopsis thaliana], encoded by AAK6
17. adenine + 5-phospho-α-D-ribose 1-diphosphate => AMP + diphosphate (EC 2.4.2.7)
   enzyme: adenine phosphoribosyltransferase [Arabidopsis thaliana], encoded by APT1 (At1g27450); located in cytosol
   enzyme: adenine phosphoribosyltransferase [Sinorhizobium meliloti], encoded by apt (R02360)
   enzyme: adenine phosphoribosyltransferase [Saccharomyces cerevisiae], encoded by APT1 (YML022W)
   enzyme: adenine phosphoribosyltransferase [Escherichia coli], encoded by apt (b0469); cofactors: Mg2+; inhibited by ppGpp, dAMP, dATP, a ribonucleoside triphosphate (competitive), ATP, AMP (competitive), diphosphate (allosteric), Mg2+ (competitive), dADP, Ca2+; located in cytosol
   enzyme: adenine phosphoribosyltransferase, gene not recorded (protein adenine-guanine phosphoribosyltransferase)

Genes (52): TK1482, ppnP, xapA, PNP, deoD, pnp, add, ADA, HGPT, HPRT1, hpt, HGPRT, HPT1, gpt, IMPDH1, guaB, IMPDH2, IMPDH, GUA1, guaA, gmk, GUK1, AGK1, PURA, purA, ade12, MJ0929, ade13, ADSL, purB, ADK1, ADK, ADK2, RRM1, RRM2, RNR2, RNR4, RNR1, nrdA, nrdB, RNR2A, RNR3, ndk, NDPK1, YNK1, NME1, NME2, adk, AK5, AAK6, APT1, apt

Pathway name: superpathway of purine nucleotide salvage

Identifier: PWY66-409
Pathway class: Purine Nucleotide Salvage
Sub-pathways: adenine and adenosine salvage I; adenine and adenosine salvage III; guanine and guanosine salvage I; adenosine ribonucleotides de novo biosynthesis; guanosine ribonucleotides de novo biosynthesis; adenosine deoxyribonucleotides de novo biosynthesis I
Expected taxonomic range: Mammalia; Eukaryota
Key reactions: adenosine phosphorylase; adenosine deaminase
